Monoterpenoid biosynthesis

ModelSEED model template for microbial. Each reaction is followed by the functional roles that bring it into a model.

H2O + Geranyldiphosphate <=> PPi + Fenchyl alcohol (rxn01467; conditional)
H2O + Geranyldiphosphate <=> PPi + Sabinene hydrate (rxn01468; conditional)
(+)-Bornyl-diphosphate <=> Geranyldiphosphate (rxn01469; conditional)
Geranyldiphosphate <=> PPi + Myrcene (rxn01471; conditional)
Geranyldiphosphate <=> PPi + Limonene (rxn01473; conditional)
NADPH + O2 + H+ + Limonene <=> H2O + NADP + (-)-trans-Carveol (rxn01786; conditional)
NADP + (-)-trans-Carveol <=> NADPH + H+ + Carvol (rxn02234; conditional)
  requires: carveol dehydrogenase (EC 1.1.1.243)
NAD + (+)-trans-Carveol <=> NADH + H+ + Carvol (rxn04134; conditional)
  requires: (+)-trans-carveol dehydrogenase (EC 1.1.1.275)
NADP + L-Menthol <=> NADPH + H+ + l-Menthone (rxn01566; conditional)
  requires: (-)-menthol dehydrogenase (EC 1.1.1.207)
NADPH + O2 + H+ + l-Menthone <=> H2O + NADP + Mentholactone (rxn13988; conditional)
NADP + (+)-Neomenthol <=> NADPH + H+ + l-Menthone (rxn01850; conditional)
  requires: (+)-neomenthol dehydrogenase (EC 1.1.1.208)
NADPH + O2 + H+ + Deoxyloganin <=> H2O + NADP + Loganin (rxn02537; conditional)
NADPH + O2 + H+ + Loganin <=> 2 H2O + NADP + Secologanin (rxn02536; conditional)
Geranyldiphosphate <=> PPi + alpha-Pinene (rxn04018; conditional)
Geranyldiphosphate <=> PPi + beta-Pinene (rxn04019; conditional)
Geranyldiphosphate <=> PPi + (+)-Limonene (rxn04136; conditional)
NADPH + O2 + H+ + (+)-Limonene <=> H2O + NADP + (+)-trans-Carveol (rxn04135; conditional)
(L)-alpha-Terpineol <=> 1,8-Cineol (rxn04284; conditional)
1,8-Cineol <=> 6-endo-Hydroxycineole (rxn15787; conditional)
NAD + 6-endo-Hydroxycineole <=> NADH + H+ + 6-Oxocineole (rxn02147; conditional)
  requires: 6-endo-hydroxycineole dehydrogenase (EC 1.1.1.241)
NADPH + O2 + H+ + 6-Oxocineole <=> H2O + NADP + 1,6,6-Trimethyl-2,7-dioxabicyclo[3.2.2]nonan-3-one (rxn02148; conditional)
1,6,6-Trimethyl-2,7-dioxabicyclo[3.2.2]nonan-3-one <=> 4,5-Dihydro-5,5-dimethyl-4-(3-oxobutyl)furan-2(3H)-one (rxn11611; gapfilling)
H2O + Geranyldiphosphate <=> PPi + (+)-Linalool (rxn07447; conditional)
H2O + Geranyldiphosphate <=> PPi + Linalool (rxn07448; conditional)
H2O + Geranyldiphosphate <=> PPi + Geraniol (rxn12058; conditional)
2 NADP + 8-Hydroxygeraniol <=> 2 NADPH + 2 H+ + 8-Oxogeranial (rxn14222; gapfilling)
Geranyldiphosphate <=> PPi + Camphene (rxn14337; conditional)
Iridotrial => 7-Deoxyloganate (rxn15788; gapfilling)
NADPH + O2 + H+ + 7-Deoxyloganate <=> H2O + NADP + Loganate (rxn04065; conditional)
S-Adenosyl-L-methionine + Loganate <=> S-Adenosyl-homocysteine + Loganin (rxn02535; conditional)
NADPH + O2 + H+ + Limonene <=> H2O + NADP + (-)-trans-Isopiperitenol (rxn01787; conditional)
NAD + (-)-trans-Isopiperitenol <=> NADH + H+ + Isopiperitenone (rxn02336; conditional)
  requires: isopiperitenol dehydrogenase (EC 1.1.1.223)
NADPH + H+ + Isopiperitenone <=> NADP + (+)-cis-Isopulegone (rxn14271; conditional)
(+)-cis-Isopulegone <=> Pulegone (rxn04280; gapfilling)
NADPH + O2 + H+ + Pulegone <=> 2 H2O + NADP + (+)-Menthofuran (rxn14129; conditional)
NADPH + O2 + H+ + Limonene <=> H2O + NADP + Perillyl alcohol (rxn01788; conditional)
NADPH + O2 + H+ + Loganate <=> 2 H2O + NADP + Secologanate (rxn04066; conditional)
S-Adenosyl-L-methionine + Secologanate <=> S-Adenosyl-homocysteine + Secologanin (rxn04067; conditional)
Loganate <=> H2O + 10-Deoxygeniposidic acid (rxn04127; gapfilling)